Gene set: CORE_CELL_CYCLE_GENES
Species: Arabidopsis thaliana
Database: PlantGSEA
Description: Core Cell Cycle Genes
Collection: other

Genes (60):
- AT2G32710 (Cyclin-dependent kinase inhibitor family protein)
- ATE2F2 (winged-helix DNA-binding transcription factor family protein)
- CAK1AT (CDK-activating kinase 1AT)
- CAK4 (CDK-activating kinase 4)
- CDC2 (cell division control 2)
- CDKB1;1 (cyclin-dependent kinase B1;1)
- CDKB1;2 (cyclin-dependent kinase B1;2)
- CDKB2;1 (cyclin-dependent kinase B2;1)
- CDKB2;2 (cyclin-dependent kinase B2;2)
- CDKC2 (cyclin dependent kinase group C2)
- CDKC;1 (cyclin-dependent kinase C;1)
- CDKD1;1 (cyclin-dependent kinase D1;1)
- CDKD1;3 (cyclin-dependent kinase D1;3)
- CDKE;1 (cyclin-dependent kinase E;1)
- CKS1 (cyclin-dependent kinase-subunit 1)
- CKS2 (CDK-subunit 2)
- CYC1BAT (Cyclin family protein)
- CYC3B (mitotic-like cyclin 3B from Arabidopsi)
- CYCA1;1 (Cyclin A1;1)
- CYCA1;2 (CYCLIN A1;2)
- CYCA2;1 (cyclin a2;1)
- CYCA2;3 (CYCLIN A2;3)
- CYCA2;4 (Cyclin A2;4)
- CYCA3;1 (Cyclin A3;1)
- CYCA3;2 (cyclin-dependent protein kinase 3;2)
- CYCA3;3 (Cyclin A3;3)
- CYCA3;4 (CYCLIN A3;4)
- CYCB1;1 (CYCLIN B1;1)
- CYCB1;3 (CYCLIN B1;3)
- CYCB1;4 (Cyclin B1;4)
- CYCB2;1 (Cyclin B2;1)
- CYCB2;2 (Cyclin B2;2)
- CYCB2;3 (Cyclin B2;3)
- CYCB2;4 (CYCLIN B2;4)
- CYCB3;1 (cyclin b3;1)
- CYCD1;1 (CYCLIN D1;1)
- CYCD2;1 (Cyclin D2;1)
- CYCD3;1 (CYCLIN D3;1)
- CYCD3;2 (CYCLIN D3;2)
- CYCD3;3 (CYCLIN D3;3)
- CYCD4;1 (CYCLIN D4;1)
- CYCD4;2 (cyclin d4;2)
- CYCD5;1 (cyclin d5;1)
- CYCD6;1 (Cyclin D6;1)
- CYCD7;1 (CYCLIN D7;1)
- CYCH;1 (cyclin H;1)
- DEL1 (DP-E2F-like 1)
- DEL2 (DP-E2F-like 2)
- DEL3 (DP-E2F-like protein 3)
- DPA (Transcription factor DP)
- E2F1 (E2F transcription factor 1)
- E2F3 (E2F transcription factor 3)
- ICK1 (Cyclin-dependent kinase inhibitor family protein)
- ICK3 (Cyclin-dependent kinase inhibitor family protein)
- ICK5 (Cyclin-dependent kinase inhibitor family protein)
- ICK6 (inhibitor/interactor with cyclin-dependent kinase)
- KRP2 (KIP-related protein 2)
- KRP6 (KIP-related protein 6)
- RBR1 (retinoblastoma-related 1)
- WEE1 (WEE1-like kinase)
